Dnm1l, dynamin 1-like (Rattus norvegicus)
=========================================

Lipid-related gene in the LIPID MAPS Proteome Database (LMP012860). Gene ID 114114. UniProt O35303.

Synonyms: DLP1; Drp1; Dnml1;
Alternate names: dynamin-1-like protein; C-terminal region; N-terminal region; dynamin-like protein 1; dynamin-related protein 1;
Map Location: 11q23
EC Number: 3.6.5.5
Summary: human homolog is a GTPase that is necessary for peroxisome division [RGD, Feb 2006]
Catalytic Activity: GTP + H(2)O = GDP + phosphate.
Function: Functions in mitochondrial and peroxisomal division. Mediates membrane fission through oligomerization into membrane- associated tubular structures that wrap around the scission site to constrict and sever the mitochondrial membrane through a GTP hydrolysis-dependent mechanism. Through its function in mitochondrial division, ensures the survival of at least some types of postmitotic neurons, including Purkinje cells, by suppressing oxidative damage. Required for normal brain development, including that of cerebellum. Facilitates developmentally regulated apoptosis during neural tube formation. Required for a normal rate of cytochrome c release and caspase activation during apoptosis; this requirement may depend upon the cell type and the physiological apoptotic cues. Also required for mitochondrial fission during mitosis. Required for formation of endocytic vesicles. Proposed to regulate synaptic vesicle membrane dynamics through association with BCL2L1 isoform Bcl-X(L) which stimulates its GTPase activity in synaptic vesicles; the function may require its recruitment by MFF to clathrin-containing vesicles. Required for programmed necrosis execution. {ECO:0000269 PubMed:11553726, ECO:0000269 PubMed:12499366, ECO:0000269 PubMed:12861026, ECO:0000269 PubMed:17301055, ECO:0000269 PubMed:18250306, ECO:0000269 PubMed:23792689}.
Induction: By bezafibrate
Ptm: O-GlcNAcylation augments the level of the GTP-bound active form of DRP1 and induces translocation from the cytoplasm to mitochondria in cardiomyocytes. It also decreases phosphorylation at Ser-656
Ptm: Phosphorylation/dephosphorylation events on two sites near the GED domain regulate mitochondrial fission. Phosphorylation on Ser-656 inhibits mitochondrial fission probably through preventing intramolecular interaction. Dephosphorylated on this site by PPP3CA which promotes mitochondrial fission. Phosphorylation on Ser-635 also promotes mitochondrial fission (By similarity)
Ptm: S-nitrosylation increases DNM1L dimerization, mitochondrial fission and causes neuronal damage
Ptm: Sumoylated on various lysine residues within the B domain, probably by MUL1. Sumoylation positively regulates mitochondrial fission. Desumoylated by SENP5 during G2/M transition of mitosis. Appears to be linked to its catalytic activity (By similarity)
Ptm: Ubiquitinated by MARCH5
Similarity: Belongs to the TRAFAC class dynamin-like GTPase superfamily. Dynamin/Fzo/YdjA family
Similarity: Contains 1 dynamin-type G (guanine nucleotide-binding) domain
Similarity: Contains 1 GED domain. {ECO:0000255 PROSITE- ProRule:PRU00720}.
Subcellular Location: Cytoplasm, cytosol . Golgi apparatus . Endomembrane system; Peripheral membrane protein. Mitochondrion outer membrane; Peripheral membrane protein. Peroxisome . Membrane, clathrin-coated pit. Cytoplasmic vesicle, secretory vesicle, synaptic vesicle membrane. Note=Mainly cytosolic. Translocated to the mitochondrial membrane through O-GlcNAcylation and interaction with FIS1. Colocalized with MARCH5 at mitochondrial membrane. Localizes to mitochondria at sites of division. Localizes to mitochondria following necrosis induction. Associated with peroxisomal membranes, partly recruited there by PEX11B. May also be associated with endoplasmic reticulum tubules and cytoplasmic vesicles and found to be perinuclear. In some cell types, localizes to the Golgi complex. Binds to phospholipid membranes (By similarity)
Subunit: Homotetramer; dimerizes through the N-terminal GTP-middle region of one molecule binding to the GED domain of another DNM1L molecule. Oligomerizes in a GTP-dependent manner to form membrane- associated tubules with a spiral pattern. Can also oligomerize to form multimeric ring-like structures. Interacts with GSK3B and MARCH5. Interacts (via the GTPase and B domains) with UBE2I; the interaction promotes sumoylation of DNM1L, mainly in its B domain. Interacts with PPP3CA; the interaction dephosphorylates DNM1L and regulates its transition to mitochondria. Interacts with BCL2L1 isoform BCL-X(L) and CLTA; DNM1L and BCL2L1 isoform BCL-X(L) may form a complex in synaptic vesicles that also contains clathrin and MFF. Interacts with FIS1. Interacts with MIEF2 and MIEF1; this regulates GTP hydrolysis and DNM1L oligomerization. Interacts with PGAM5; this interaction leads to dephosphorylation at Ser-656 and activation of GTPase activity and eventually to mitochondria fragmentation. {ECO:0000269 PubMed:10679301, ECO:0000269 PubMed:12861026, ECO:0000269 PubMed:18250306, ECO:0000269 PubMed:23792689}.
Tissue Specificity: Expressed in all tissues tested (at protein level). Longer isoforms are preferentially expressed in brain
KEGG pathways: TNF signaling pathway
Reactome pathways: Apoptosis; Apoptotic execution phase
GO function: GTPase activity (ISS); GTP binding (IEA); lipid binding (IEA); protein homodimerization activity (ISS)
GO process: dynamin polymerization involved in mitochondrial fission (ISS); endocytosis (IEA); GTP catabolic process (ISS); membrane fission involved in mitochondrial fission (IEA); membrane fusion (IEA); mitochondrial fission (ISS); mitochondrial fragmentation involved in apoptotic process (IEA); mitochondrion morphogenesis (IEA); necroptotic process (ISS); peroxisome fission (ISS); positive regulation of apoptotic process (IEA); positive regulation of intrinsic apoptotic signaling pathway (IEA); positive regulation of protein secretion (IEA); positive regulation of release of cytochrome c from mitochondria (IEA); protein homotetramerization (IEA); protein localization to mitochondrion (IEA); regulation of peroxisome organization (IEA); regulation of protein oligomerization (IEA); release of cytochrome c from mitochondria (IEA)
GO component: cell junction (IEA); coated pit (IEA); cytoplasmic vesicle (IEA); cytosol (ISS); Golgi apparatus (IEA); intracellular membrane-bounded organelle (IDA); microtubule (IEA); mitochondrial outer membrane (IEA); mitochondrion (ISS); perinuclear region of cytoplasm (IEA); peroxisome (ISS); synapse (IEA)
Domains: Dynamin GTPase effector; Dynamin central domain; Dynamin superfamily; Dynamin, GTPase domain; Dynamin, GTPase region, conserved site; GTPase effector domain, GED; P-loop containing nucleoside triphosphate hydrolase